L-methionine biosynthesis via de novo pathway in Jannaschia sp. (strain CCS1)

Class: Amino-acid biosynthesis

Sub-pathway: O-acetyl-L-homoserine from L-homoserine
Step 1 of 1: Homoserine O-acetyltransferase, gene metAA (Jann_2351), UniProt Q28PU4, EC 2.3.1.31
  L-homoserine + acetyl-CoA = O-acetyl-L-homoserine + CoA [RHEA:13701]
  Location: Cytoplasm
  Evidence for the pathway: by sequence model
